SEED subsystem: DNA repair, bacterial

Functional roles, each with the reactions it catalyses.

Single-stranded DNA-binding protein
  (nothing) <=> DNA replication (rxn13783)

Class: DNA Metabolism > DNA repair